Methyl Parathion
Cricetulus griseus, Comparative Toxicogenomics Database, MeSH D008743

Methyl Parathion results in increased activity of protein:
- ABCB1 (PMID 17490606)

Interactions in context:
- tetramethylrosamine inhibits the reaction [ABCB1 protein results in increased transport of Methyl Parathion] (PMID 17490606)
